Regulon: L10_leader regulon
Species: Staphylococcus haemolyticus JCSC1435
Database: RegPrecise 3
Biological process: Ribosome biogenesis
Regulator family: RF00557
Regulog: L10_leader - Staphylococcaceae
Regulator type: RNA regulatory element
Size: 2 genes in 1 operons
Method: comparative genomics reconstruction; positions are relative to the first gene's start codon

Regulated operons:
Operon rplJ-rplL
  Element: ATTTATTGTGATTAT... at -191 (score 71.3)
  rplJ (SH2468): LSU ribosomal protein L10p (P0)
  rplL (SH2467): LSU ribosomal protein L7/L12 (P1/P2)
